MNXR169567: reaction in the MetaNetX namespace

Reaction: AH2 + (5Z,8Z,11Z,14Z)-eicosatetraenoate + O2 = A + (11R)-hydroxy-(5Z,8Z,12E,14Z)-eicosatetraenoate + H2O
Not balanced or not checked.
Compounds:
- AH2 (MNXM1105763; chebi:17499), H4*, charge 0, SMILES [H][*]([H])([H])[H]
- (5Z,8Z,11Z,14Z)-eicosatetraenoate (MNXM1107770; chebi:32395), C20H31O2, charge -1, SMILES CCCCC/C=C\C/C=C\C/C=C\C/C=C\CCCC(=O)[O-]
- O2 (MNXM735438; chebi:15379), O2, charge 0, SMILES O=O
- A (MNXM35; chebi:13193), H4*, charge 0, SMILES [H][*]([H])([H])[H]
- (11R)-hydroxy-(5Z,8Z,12E,14Z)-eicosatetraenoate (MNXM732977; chebi:78836), C20H31O3, charge -1, SMILES CCCCC/C=C\C=C\[C@H](O)C/C=C\C/C=C\CCCC(=O)[O-]
- H2O (WATER; mnx:WATER), H2O, charge 0, SMILES [H]O[H]

The same reaction in each source database:
- Rhea 50852: (5Z,8Z,11Z,14Z)-eicosatetraenoate + AH2 + O2 = (11R)-hydroxy-(5Z,8Z,12E,14Z)-eicosatetraenoate + A + H2O
